NPAS2
Type: protein
Organism: Homo sapiens
Identifier: Q99743
Protein name: Neuronal PAS domain-containing protein 2

Curated causal relations that act on it:
1. RORA (Nuclear receptor ROR-alpha) increases the expression of NPAS2 by transcriptional regulation.
  Evidence (PMID 20817722; Homo sapiens, Hep-G2 cell): Direct Regulation of the NPAS2 Promoter by RORα and REV-ERBα. it appears in the context of the NPAS2 promoter RORα functions as a transcriptional activator, but REV-ERBα may only function as an inhibitor of RORα activity by blocking binding.
2. NR1D1 (Nuclear receptor subfamily 1 group D member 1) represses the expression of NPAS2 by transcriptional regulation.
  Evidence (PMID 20817722; Homo sapiens, Hep-G2 cell): In this study, we found that NPAS2, like BMAL1, is a direct target gene of RORα and REV-ERBα. it appears in the context of the NPAS2 promoter RORα functions as a transcriptional activator, but REV-ERBα may only function as an inhibitor of RORα activity by blocking binding.